2-amino-3-methyl-9H-pyrido(2,3-b)indole
Rattus norvegicus, Comparative Toxicogenomics Database, MeSH C017821

2-amino-3-methyl-9H-pyrido(2,3-b)indole results in increased expression of mRNA:
- Cyp1a1, Cyp1a2 (PMID 8902619)

2-amino-3-methyl-9H-pyrido(2,3-b)indole results in increased expression of protein:
- Cyp1a1, Cyp1a2 (PMID 8902619)

Interactions in context:
- lead nitrate inhibits the reaction [2-amino-3-methyl-9H-pyrido(2,3-b)indole results in increased expression of CYP1A1 mRNA] (PMID 8902619)
- lead nitrate inhibits the reaction [2-amino-3-methyl-9H-pyrido(2,3-b)indole results in increased expression of CYP1A1 protein] (PMID 8902619)
- lead nitrate inhibits the reaction [2-amino-3-methyl-9H-pyrido(2,3-b)indole results in increased expression of CYP1A2 mRNA] (PMID 8902619)
- lead nitrate inhibits the reaction [2-amino-3-methyl-9H-pyrido(2,3-b)indole results in increased expression of CYP1A2 protein] (PMID 8902619)
